Pathway figure: Proposed shunt pathway to actinoperylone 41
Paper: Perylenequinones: Isolation, Synthesis, and Biological Activity. Carol A. Mulrooey, et al. European J Org Chem. ;2012(21):3887-3904. PMC3770481, S1
